# fungal type III polyketide synthase
KEGG ortholog K16231
Symbol: csyA

Functional classification:
KEGG Orthology (KO) > Brite Hierarchies > Protein families: metabolism > Polyketide biosynthesis proteins
Polyketide biosynthesis proteins > Polyketide synthase (PKS) > Type III PKS > Fungal type

References:
Seshime Y et al. Discovery of a novel superfamily of type III polyketide synthases in Aspergillus oryzae. Biochem Biophys Res Commun 331:253-60 (2005) PMID:15845386
